Organism: Homo sapiens
Assembly: Heterodimer

Components:
ATF4 (Cyclic AMP-dependent transcription factor ATF-4, UniProt P18848), 1 copy
NFE2L3 (Nuclear factor erythroid 2-related factor 3, UniProt Q9Y4A8), 1 copy

Evidence: physical interaction evidence used in manual assertion (ECO:0000353); intact:EBI-10892253
References: PMID 23661758, PMID 28186491, PMID 28566324, PMID 20102225

Complex: bZIP transcription factor complex, ATF4-NFE2L3
Complex Portal accession: CPX-6572
Also called: ATF4-NRF3 transcription factor complex

Transcription factor complex which binds to a specific DNA consensus sequence to regulate transcription. The DNA recognition sequence depends on the composition of the bZIP dimer with the complex either binding to the preferred region of one of the partners or to a novel bZIP cognate site. ATF4 acts both as a regulator of normal cellular processes and also coordinates the general retrograde response to stress, acting downstream of the integrated stress response signaling pathways to decrease global translation.

Properties: Dimerization is mediated by the basic leucine-zipper (bZIP) 60-80 amino acid domain, consisting of a highly conserved DNA binding basic region and a more diversified leucine zipper dimerization region. The latter domain adopts an alpha helical structure where leucine, or leucine-like, side chains line up on the same side of the helix and interact with the alpha helix of the leucine zipper of the other family member to enable dimer formation. DNA binding specificity appears to be linked to low-affinity binding sites which guide transcription factors to their cognate target sites.

Gene Ontology: nucleus (GO:0005634); regulation of transcription by RNA polymerase II (GO:0006357); RNA polymerase II transcription regulatory region sequence-specific DNA binding (GO:0000977); DNA-binding transcription factor activity, RNA polymerase II-specific (GO:0000981); RNA polymerase II transcription regulator complex (GO:0090575); integrated stress response signaling (GO:0140467)